TRIM29 (Homo sapiens): relations recorded in Comparative Toxicogenomics Database
Gene-to-gene relations here were derived automatically, often by joining two papers through a shared chemical. They need not mean that one gene acts on the other.

TRIM29 has its expression controlled by TGFB1 [PMID 30165855].
TRIM29 is affected by (-)-demecolcine [PMID 23649840]; 17beta-estradiol [PMID 30165855]; 2,2',5,5'-tetrachlorobiphenyl [PMID 36804509]; Arsenic [PMID 21291286]; BKM120 [PMID 36139627]; CGP 52608 [PMID 28238834]; N(alpha)-methyl-L-tryptophan [PMID 31054353]; Selenium [PMID 19244175]; Vincristine [PMID 23649840]; Vitamin E [PMID 19244175]; aflatoxin B1 [PMID 21641981, 22100608, 30157460]; all-trans-retinoic acid [PMID 23830798]; benzo[a]pyrene [PMID 27901495, 32234424]; benzo[e]pyrene [PMID 30157460]; calcitriol [PMID 26485663]; coumarin [PMID 35688186]; formaldehyde [PMID 23649840]; geraniol [PMID 27683099]; ivermectin [PMID 32959892]; methapyrilene [PMID 30157460]; nickel sulfate [PMID 18651567]; perfluorooctane-1-sulfonic acid [PMID 27153767]; perfluorooctanoic acid [PMID 27153767]; quercetin [PMID 35688186]; silicon dioxide [PMID 25895662].
TRIM29 is affected by sodium arsenite [PMID 28589171]; sotorasib [PMID 36139627]; succimer [PMID 26378955]; sulforaphane [PMID 31838189]; trametinib [PMID 36139627]; troglitazone [PMID 32822399]; valproic acid [PMID 29154799].
TRIM29 is in a complex with RORA.